EC 3.4.22, Cysteine endopeptidases (SABIO-RK enzyme)
Class: Hydrolases > Acting on peptide bonds (peptide hydrolases) > Cysteine endopeptidases

Reactions measured:
- H2O + Benzyloxycarbonyl-Leu-Arg-7-amino-4-methylcoumarin <-> Benzyloxycarbonyl-Leu-Arg + 7-Amino-4-methylcoumarin
- H2O + Benzyloxycarbonyl-phenylalanine-arginine 4-methylcoumarin-7-ylamide <-> Benzyloxycarbonyl-Phe-Arg + 7-Amino-4-methylcoumarin
- H2O + Benzoyl-Pro-Phe-Arg-p-nitroanilide <-> 4-Nitroaniline + Benzoyl-Pro-Phe-Arg
- H2O + Azocasein <-> Unknown
- H2O + Hemoglobin <-> Unknown
- H2O + Benzyloxycarbonyl-Val-Arg-7-amino-4-methylcoumarin <-> Benzyloxycarbonyl-Val-Arg + 7-Amino-4-methylcoumarin
- H2O + Benzyloxycarbonyl-Leu-Leu-Arg-7-Amino-4-methylcoumarin <-> Benzyloxycarbonyl-Leu-Leu-Arg + 7-Amino-4-methylcoumarin
- H2O + Benzyloxycarbonyl-Val-Leu-Arg-7-amino-4-methylcoumarin <-> Benzyloxycarbonyl-Val-Leu-Arg + 7-Amino-4-methylcoumarin
- H2O + Benzyloxycarbonyl-Val-Val-Arg-7-amino-4-methylcoumarin <-> Benzyloxycarbonyl-Val-Val-Arg + 7-Amino-4-methylcoumarin
- H2O + Benzoyl-Phe-Val-Arg-7-Amino-4-methylcoumarin <-> Benzoyl-Phe-Val-Arg + 7-Amino-4-methylcoumarin
- H2O + t-Butyloxycarbonyl-Val-Leu-Lys-7-amino-4-methylcoumarin <-> t-Butyloxycarbonyl-Val-Leu-Lys + 7-Amino-4-methylcoumarin
- H2O + 2-Aminobenzoyl-FQQP-3-nitrotyrosine-D <-> QP-3-nitrotyrosine-D + 2-Aminobenzoyl-FQ
- H2O + 2-Aminobenzoyl-QQIIFQQPQQ-3-nitrotyrosine-D <-> QPQQ-3-nitrotyrosine-D + 2-Aminobenzoyl-QQIIFQ
- H2O + 2-Aminobenzoyl-QIIFQQPQQS-3-nitrotyrosine-PPD <-> QPQQS-3-nitrotyrosine-PPD + 2-Aminobenzoyl-QIIFQ
- H2O + 2-Aminobenzoyl-FRQQ-3-nitrotyrosine-D <-> QQ-3-nitrotyrosine-D + 2-Aminobenzoyl-FR
- H2O + 2-Aminobenzoyl-QPFRQQ-3-nitrotyrosine-D <-> QQ-3-nitrotyrosine-D + 2-Aminobenzoyl-QPFR
- H2O + 2-Aminobenzoyl-QQPFRQQAEL-3-nitrotyrosine-PPD <-> QQAEL-3-nitrotyrosine-PPD + 2-Aminobenzoyl-QQPFR
- H2O + 2-Aminobenzoyl-VQQP-3-nitrotyrosine-D <-> QP-3-nitrotyrosine-D + 2-Aminobenzoyl-VQ
- H2O + 2-Aminobenzoyl-FPVQQPF-3-nitrotyrosine-D <-> QPF-3-nitrotyrosine-D + 2-Aminobenzoyl-FPVQ
- H2O + 2-Aminobenzoyl-LQQP-3-nitrotyrosine-D <-> QP-3-nitrotyrosine-D + 2-Aminobenzoyl-LQ
- H2O + 2-Aminobenzoyl-QSYLQQPYPQ-3-nitrotyrosine-PPD <-> QPYPQ-3-nitrotyrosine-PPD + 2-Aminobenzoyl-QSYLQ
- H2O + 2-Aminobenzoyl-LQSP-3-nitrotyrosine-D <-> 2-Aminobenzoyl-LQ + SP-3-nitrotyrosine-D
- H2O + 2-Aminobenzoyl-SQELQSPQQS-3-nitrotyrosine-PPD <-> SPQQS-3-nitrotyrosine-PPD + 2-Aminobenzoyl-SQELQ
- H2O + 2-Aminobenzoyl-QPQQP-3-nitrotyrosine-D <-> QP-3-nitrotyrosine-D + 2-Aminobenzoyl-QPQ
- H2O + 2-Aminobenzoyl-SQQP-3-nitrotyrosine-D <-> QP-3-nitrotyrosine-D + 2-Aminobenzoyl-SQ
- H2O + Benzyloxycarbonyl-Glu-Arg-7-amino-4-methylcoumarin <-> Benzyloxycarbonyl-Glu-Arg + 7-Amino-4-methylcoumarin
- H2O + Benzyloxycarbonyl-Arg-Arg-7-amino-4-methylcoumarin <-> Benzyloxycarbonyl-Arg-Arg + 7-Amino-4-methylcoumarin
- H2O + H-Pro-Phe-Arg-7-amino-4-methylcoumarin <-> H-Pro-Phe-Arg + 7-Amino-4-methylcoumarin
- H2O + Acetyl-Lys-Glu-Lys-Leu-Arg-7-amino-4-methylcoumarin <-> Acetyl-Lys-Glu-Lys-Leu-Arg + 7-Amino-4-methylcoumarin
- H2O + Azoalbumin <-> hydrolyzed Azoalbumin
- H2O + Peptide <-> Peptide
- H2O + Dabcyl-KTSAVLQSGFRKME-Edans <-> Dabcyl-KTSAVLQ + SGFRKME-Edans
- H2O + MCA-AVLQSGFR-Lys(Dnp)-Lys-NH2 <-> SGFR-Lys(Dnp)-Lys-NH2 + MCA-AVLQ
- ORF3 protein + Papain-like protease <-> ORF3 protein-Papain-like protease complex
- ORF3 protein + Pvx <-> ORF3 protein-Pvx complex
- H2O + Arg-4-methylcoumaryl-7-amide <-> L-Arginine + 7-Amino-4-methylcoumarin
- H2O + LC3B <-> MPSE...QETFG + MKLSV
- H2O + GATE-16 <-> L-Phenylalanine + MKWM...ENTFG
- H2O + LC3B-GST <-> LC3B + GST
- H2O + GATE16-GST <-> GATE16 + GST
- H2O + GABARAP-GST <-> GABARAP + GST
- H2O + Atg8L-GST <-> Atg8L + GST
- H2O + Acetyl-YASQETFG-7-amino-4-trifluoromethylcoumarin <-> 7-Amino-4-trifluoromethylcoumarin + Acetyl-YASQETFG
- H2O + Acetyl-Thr-Ser-Ala-Val-Leu-His-7-amino-4-carbamoyl-coumarin <-> 7-Amino-4-carbamoyl-coumarin + Acetyl-Thr-Ser-Ala-Val-Leu-His